ZC2HC1C (Homo sapiens): relations recorded in Comparative Toxicogenomics Database

ZC2HC1C is affected by 4,4'-sulfonyldiphenol [PMID 31601247]; N(alpha)-methyl-L-tryptophan [PMID 31054353]; S-(1,2-dichlorovinyl)-L-cysteine [PMID 35811015]; bisphenol A [PMID 31601247, 31715268, 32156529, 34947998]; cadmium atom [PMID 35301059]; copper(II) sulfate [PMID 19549813]; cyclosporin A [PMID 25562108]; dicrotophos [PMID 28302478]; doxorubicin [PMID 29803840]; methylmercury chloride [PMID 28001369]; quercetin [PMID 21632981]; sunitinib [PMID 31533062]; temozolomide [PMID 31758290].